Model diagrams outlining potential brain substrates and mechanisms that underlie sickness behavior in response to systemic inflammatory insult (LPS challenge)
Ascending caudal medullary catecholamine pathways drive sickness-induced deficits in exploratory behavior: brain substrates for fatigue?. Ronald P.A. Gaykema, et al. Brain Behav Immun. ;25(3):443-460. PMC3039108, F12

Model diagrams outlining potential brain substrates and mechanisms that underlie sickness behavior in response to systemic inflammatory insult (LPS challenge). Panel A depicts the two parallel pathways arising in the caudal brainstem: one non-catecholaminergic that involves the PBel, CEA, and BSTov (in blue), and a catecholaminergic (noradrenergic and adrenergic) pathway aimed at the PVN with collaterals aimed at other regions (in red). The latter involves some of the brain regions that show inhibition of c-Fos expression such as the LH/PF, TMV, and VTA. Inhibition of c-Fos expression (indicated with lighter grey dots) also occurs in the caudate putamen (CPu) and hippocampus (HPC). Suppressed neuronal activity in all these regions may underlie the illness-associated reduced behavioral activity in the exploration task. Panel B shows the effect of DSAP lesion that destroys the ascending catecholaminergic pathway with loss of noradrenergic and adrenergic cell bodies in the NTS and VLM (indicated with red dots). This lesion results in suppression of LPS-induced activation in the PVN (light grey dots in B) and the prevention of suppression of behavioral task-related neuronal activation in LH/PF, TMV, VTA, CPu and HPC (indicated with black dots in B). Unlike after DVC inactivation that blunted the response of the non-catecholaminergic PBel-CEA-BSTov pathway to LPS, DSAP lesion did not affect the response to LPS by this latter pathway, which therefore does not seem to mediate behavioral inhibition.

Automatic matches of the figure's words to Mus musculus gene names (unchecked): pc, pf, Cea, Nts
